Pathway figure: Signaling pathways for flaccidoxide-13-acetate in bladder cancer
Paper: Flaccidoxide-13-Acetate Extracted from the Soft Coral Cladiella kashmani Reduces Human Bladder Cancer Cell Migration and Invasion through Reducing Activation of the FAK/PI3K/AKT/mTOR Signaling Pathway. Choo-Aun Neoh, et al. Molecules. 2018 Jan;23(1):58. PMC6017900, F7
Possible Homo sapiens genes, matched automatically to the figure's text: GRB2, RHOA, MTOR, MMP2

Caption: Proposed signaling pathways for flaccidoxide-13-acetate is mediated inhibition of bladder cancer cell migration and invasion. The effect of flaccidoxide-13-acetate is down-regulation MMP-2 and MMP-9 expression through FAK/PI3K/AKT/mTOR pathway signaling pathways.
